Curated chemical-gene interactions, Comparative Toxicogenomics Database (part 1 of 2)
Organism: Homo sapiens

The compound results in increased expression of mRNA:
- ACTA2, APP, ASNS, C1QTNF1, CCL2, CDKN1A, CEBPD, CFB, CLDN1, COL4A1, CSF2, CXCL1, DENND2A, DHCR7, DRAM1, EDIL3, EFEMP1, EFNA1, ETV5, FASN, FST, GDF15, HMGCS1, HNRNPA2B1, ICAM1, IL1A, IL1B, INSIG1, IRAK2, KCNG1, LAMA5, LDLR, MSMO1, NFKBIZ, NPC1, PCSK9, PRP4K, RBM33, RELB, RNF44, SAT1, SCD, TM7SF2, TNC, TNFAIP3 (PMID 24389112)
- AIM2, ANKRD22, AQP9, BMAL2, C1RL, CASP5, CCL13, CCL15, CCL18, CCL20, CCL23, CCL7, CCL8, CLEC4D, CXCL13, CXCL5, CXCL6, CXCL9, DUSP5, ENPP2, G0S2, GBP1, GBP4, GBP5, GCH1, GJB2, GK3, HSD11B1, IDO1, IL2RA, IL7R, MAP1LC3A, MARCO, MT1A, MT1E, MT1M, PDPN, PPBP, S100A12, S100A8, SLC39A8, SPATC1, TNFAIP6, TREM1 (PMID 29348435)
- ACOT7, ARMCX6, XTBD1P1, CKS2, CST1, DUSP23, EIF4B, ERVW-1, FAM230B, FRG2EP, KRT18P49, LCE1D, LCE3E, LILRA3, LPAL2, MROH6, MRPL36, NUTF2, RNA5SP343, RNA5SP382, RNA5SP506, RNY4P15, SNORD116-2, SNX29, TMEM14B, TPTE2, TRG-CCC6-1, TRU-TCA2-1 (PMID 28673683)
- ALPP, APAF1, BAG1, BAK1, BAX, BMP2, CACYBP, CCNG2, CCNI, CCNT1, CDC37, CDKN1C, CDKN2A, CNNM2, FGFR2, GABRA2, HRK, MCM5, MMP9, PTGIR, RABEP1, TGFBR1, TNFAIP2 (PMID 15585362)
- ANTXR1, ARRB1, BCL2L2, C1QBP, CASP2, CASP3, CASP8, CD55, CDK8, COL18A1, E2F6, FOS, FOXO1, H4C3, INHBA, LAMA4, MYC, NRAS, PPARG, SMAD5, TNFSF10, UBE2D1 (PMID 23634900)
- BMP6, CD69, CD9, CDK4, CFTR, EDNRA, GFM1, GRP, HEY2, IL1R1, IL23A, IL33, IL5, ISG15, PLAC8, PRG2, SFRP1, SNAI1, SPHK1, UBD, XBP1 (PMID 25511174)
- ALB, ATF3, BCL2, CCN2, CXCL8, CXXC1, FAS, IL10, IL6, TF, TNF (PMID 22076105)
- ABCA1, ABCG1, KLF4, KLF5, MYOCD, SREBF1, SREBF2 (PMID 31047983)
- ATM, CCNC, CYP1B1, DNAJB4, GADD45A, HMOX1, HMOX2 (PMID 17450800)
- CALR, CASP9, ERN1, ITPR1, PPP3CA (PMID 32493873)
- ESM1, FOSB, GFPT2, S100A3, SULT1B1 (PMID 25102311)
- HLA-F, HTRA1, LMNB1, MIR190B (PMID 29906516)
- MIR15B, MIR222, MIR23A, MIR27A (PMID 32311379)
- CCL19, CXCL10, CXCL11 (PMID 26683310)
- DDIT3, HSPA5, PLIN2 (PMID 30138652)
- ALOX5 (PMID 39688681)
- KLK1 (PMID 25790727)
- P2RX7 (PMID 32649966)
- TGFB1 (PMID 22081859)
- THBS1 (PMID 28128526)

The compound results in decreased expression of mRNA:
- BMX, CACNA2D3, CCNA1, CCNA2, CCNB2, CCNC, CCND1, CCND3, CCNE2, CCNK, CCPG1, CDC14A, CDC25A, CDC25B, CDH5, CDK2, CDK3, CDK4, CDK6, CDK8, CDK9, CDKN3, CNGA1, CNNM3, EGR1, FAS, HERC5, HMOX2, JAK1, MAD2L1, MCM5, PA2G4, PCDHA9, TP53, TTK, TYK2 (PMID 15585362)
- AMPH, BAD, CFB, BID, C3, C4B, CCL2, CDC42, COL1A1, CSF2, CXCL1, CXCL2, CXCL3, CXCL8, FEZ1, FOXA1, HTRA2, ID2, IGF2, LIF, MMP15, NFKB2, PLAU, POU5F1, SATB1, SNAP25, TAL1 (PMID 23634900)
- ANXA10, ATOH8, CAST, CYGB, DIO2, FABP5, HLF, ID1, ID3, IGFBP3, KRT7, KRT81, RBM39, RNY4, RPS24, SERPINB2, SHISA2, SNORA12, SNORA73A, TIPARP (PMID 24389112)
- ACTB, ADCY10P1, ANP32A, BIN2P1, CYP51A1, DDR2, DHX40, MYCLP1, PFN1P2, POM121L9P, RBMS1, RNA5SP308, RNU7-5P, RNY4P24, RPLP0, S100A11P2, SYNGR4, TIMM8A, TUBB4B (PMID 28673683)
- CD47, CXCR3, EFNB1, FOXO3, HYAL1, IL16, MYLK3, NR1D1, PDE4D, RORA (PMID 25511174)
- MIR1180, MIR181A1, MIR1908, MIR1910, MIR28, MIR423, MIR654, MIR744, MIR99B, MIRLET7D (PMID 32311379)
- ALDH6A1, CYP1A1, FAIM2, HLA-DMA, IL1A, MS4A6E, NCKAP5, STC2, TACSTD2 (PMID 25102311)
- CDKN2A, CNTN1, FGF10, GGT1, GLYAT, PAK3, PTK2B, SERPINA1, TGFB1 (PMID 22076105)
- ATG12, BECN1, HSPA5 (PMID 30802478)
- HLA-DRA, HLA-DRB1, PHLDA2 (PMID 29906516)
- ATM, NF1 (PMID 29426343)
- ATG7 (PMID 30138652)
- MTCL1 (PMID 32649966)
- PIP (PMID 29348435)
- VCAM1 (PMID 26589480)

The compound results in increased expression of protein:
- ALPP, ANXA1, ANXA5, EEF1A1, FLNA, GAPDH, H2AC11, HNRNPA2B1, HSPA5, HSPD1, LDHA, NME1, PA2G4, PDIA6, PFN1, PPIB, PRDX1, PRDX2, PRDX6, RRM1, S100A11, TXN (PMID 22157353)
- BECN1, FKBP4, GCLM, IARS1, PPP1CA, SNRNP200, SRGAP1, STXBP3 (PMID 23026733)
- CD14, CXCL8, IL10, IL6, ITGAM, TNF (PMID 27475286)
- CASP8, FOS, IL1B, MYC, PPARG (PMID 23634900)
- CD68, DDIT3, FASN, KLF4 (PMID 31047983)
- MAP1LC3B, SOD1, SQSTM1 (PMID 24389112)
- ACTA2, TGFB1 (PMID 22081859)
- BAX, H2AX (PMID 32493873)
- CD36, PLIN2 (PMID 32649966)
- PLAU, SERPINE1 (PMID 25790727)
- ALOX5 (PMID 39688681)
- THBS1 (PMID 28128526)

The compound affects the expression of protein:
- AKR1B1, ALDOA, ANXA5, CALM3, CALU, CANX, EIF5A2, ENO2, EZR, FDPS, GANAB, GAPDH, GSTM3, H2BC1, H2BC12L, HNRNPA2B1, HNRNPF, HNRNPK, HNRNPL, KRT18, KRT8, MSN, PDIA6, PFN1, PGAM1, PGAM2, PGAM4, PLS3, PRDX2, PRDX6, RAB1A, RAN, RDX, RPL5, RPS12, RPS19, RPS2, S100A11, S100A6, SFN, TPM1, TPM3, TPM4, TXN, UBB, YWHAB, YWHAE, YWHAG (PMID 22001959)

The compound analog results in increased expression of mRNA:
- AREG, BCL2A1, CA13, DDIT3, ESM1, EYS, FOS, FOSB, GEM, HBEGF, IL1B, IL7R, KITLG, MMP10, NAV3, NOS3, REP15, RNA5SP164, RNA5SP506, RND3, SLC7A5, SNORD41, SPRY4, STC1, TNFAIP3, UIMC1 (PMID 25102311)
- CXCL2, CXCL8, IL1A, IL6, INHBA, TNFRSF10A, TNFRSF10B, VEGFA (PMID 20800606)
- BECN1, HSPA5, PLIN2 (PMID 30138652)

The compound results in decreased expression of protein:
- GSTM3, PGK1, PGK2, PRDX5, RAB1A, S100A6, SKP1 (PMID 22157353)
- CXCL8, INHBA, NFKB2, RELA, SPI1 (PMID 23634900)
- GPX4, PPARGC1A, SLC7A11, SQSTM1, TFAM (PMID 39033796)
- BCL2, CDK4 (PMID 28673683)
- MYC (PMID 25461681)
- PLAT (PMID 25790727)

The compound analog results in decreased expression of mRNA:
- ATOH8, CYP1A1, EDN1, FAM43A, HLA-DMA, HTR1D, IL1B, LRP5, MS4A6E, NCKAP5, SERPINB2, ST3GAL5, STC2, TACSTD2, TCP11L2, TXNIP (PMID 25102311)
- CXCL8, IL6 (PMID 19041333)
- ATG7 (PMID 30138652)

The compound results in increased secretion of protein:
- CCL3, CCL5, CXCL10, CXCL9 (PMID 29348435)
- IL1B, SPP1, TNF (PMID 25216247)
- CXCL8 (PMID 19268679)
- ICAM1 (PMID 31047983)
- IL2 (PMID 23266719)
- IL6 (PMID 24389112)
- VCAM1 (PMID 30802478)

The compound results in increased methylation of gene:
- GSTP1, NF1, SHROOM2, SKI (PMID 29426343)
- HPCAL1, KLF3, KLK3, PRSS3 (PMID 32062310)
- TRAF2 (PMID 30990028)

The compound results in decreased methylation of gene:
- AKAP8L, EIF4E, FOXK2 (PMID 29426343)
- ATM, CDKN1A (PMID 30990028)

The compound affects the expression of mRNA:
- PLAT, PLAU, SERPINE1 (PMID 25790727)
- BLNK, P2RY1 (PMID 25511174)

The compound results in increased activity of protein:
- TLR2, TLR4 (PMID 29348435)
- CASP3 (PMID 19760634)
- CASP9 (PMID 28673683)
- CAT (PMID 22449549)

The compound analog results in decreased secretion of protein:
- CCL2, CXCL8, IL6 (PMID 19041333)

The compound analog results in increased secretion of protein:
- CXCL8, IL6, MIF (PMID 20800606)

The compound analog results in increased phosphorylation of protein:
- MAPK1, MAPK14, MAPK3 (PMID 20800606)

The compound results in increased secretion of protein modified form:
- CASP1, CTSB (PMID 24760326)

The compound results in increased expression of:
- CXCL8 (PMID 20371264)
- DRAM1 (PMID 24389112)

The compound results in decreased phosphorylation of protein:
- MAPK1, MAPK3 (PMID 32493873)

The compound results in increased phosphorylation of protein:
- MAPK8 (PMID 32493873)
- RELA (PMID 29348435)

The compound binds to protein:
- ALB (PMID 24870066)

The compound affects the localization of protein:
- CDH5 (PMID 19268679)

The compound results in increased expression of protein modified form:
- DDIT3 (PMID 31047983)

The compound results in decreased activity of protein:
- GSR (PMID 22449549)

The compound analog results in decreased splicing of mRNA:
- XBP1 (PMID 30138652)

The compound results in increased expression of mRNA alternative form:
- XBP1 (PMID 30802478)

Interactions in context:
- MYC protein inhibits the reaction [the compound results in decreased expression of ABCB1 protein] (PMID 25461681)
- the compound results in decreased expression of and results in decreased activity of ABCB1 protein (PMID 25461681)
- MYC protein inhibits the reaction [the compound results in decreased expression of ABCC4 protein] (PMID 25461681)
- the compound results in decreased expression of and results in decreased activity of ABCC4 protein (PMID 25461681)
- [the compound co-treated with calfactant] results in decreased expression of ABRACL protein (PMID 23026733)
- [the compound co-treated with calfactant] results in decreased expression of ADGRB1 protein (PMID 23026733)
- ALB protein binds to the compound (PMID 17709331)
- [the compound co-treated with calfactant] results in increased expression of ALDH1A3 protein (PMID 23026733)
- [the compound co-treated with calfactant] results in increased expression of ARHGAP33 protein (PMID 23026733)
- ATG5 protein affects the reaction [the compound results in decreased expression of GPX4 protein] (PMID 39033796)
- ATG5 protein affects the reaction [the compound results in decreased expression of PPARGC1A protein] (PMID 39033796)
- ATG5 protein affects the reaction [the compound results in decreased expression of SLC7A11 protein] (PMID 39033796)
- ATG5 protein affects the reaction [the compound results in decreased expression of SQSTM1 protein] (PMID 39033796)
- ATG5 protein affects the reaction [the compound results in decreased expression of TFAM protein] (PMID 39033796)
- [Calcitriol co-treated with Tetradecanoylphorbol Acetate co-treated with Lipopolysaccharides co-treated with the compound] affects the expression of CASP1 mRNA (PMID 26091108)
- [IL13 protein co-treated with IL4 protein co-treated with the compound] inhibits the reaction [[Calcitriol co-treated with Tetradecanoylphorbol Acetate co-treated with Lipopolysaccharides] affects the expression of CASP1 protein] (PMID 26091108)
- [IL4 protein co-treated with IL13 protein] inhibits the reaction [the compound promotes the reaction [[Calcitriol co-treated with Tetradecanoylphorbol Acetate co-treated with Lipopolysaccharides co-treated with the compound] affects the expression of CASP1 mRNA]] (PMID 26091108)
- IL4 protein inhibits the reaction [the compound promotes the reaction [[Calcitriol co-treated with Tetradecanoylphorbol Acetate co-treated with Lipopolysaccharides co-treated with the compound] affects the expression of CASP1 mRNA]] (PMID 26091108)
- the compound promotes the reaction [[Calcitriol co-treated with Tetradecanoylphorbol Acetate co-treated with Lipopolysaccharides co-treated with the compound] affects the expression of CASP1 mRNA] (PMID 26091108)
- Y 27632 inhibits the reaction [the compound results in increased secretion of CASP1 protein modified form] (PMID 24760326)
- Dexamethasone promotes the reaction [the compound results in increased activity of CASP3 protein] (PMID 19760634)
- Etoposide promotes the reaction [the compound results in increased activity of CASP3 protein] (PMID 19760634)
- [the compound co-treated with calfactant] results in increased expression of CCL2 mRNA (PMID 23026733)
- [the compound co-treated with calfactant] results in increased expression of CCL2 protein (PMID 23026733)
- 3-(4-methylphenylsulfonyl)-2-propenenitrile inhibits the reaction [the compound results in increased secretion of CCL3 protein] (PMID 29348435)
- 1-palmitoyl-2-arachidonyl-3-phosphorylcholine metabolite inhibits the reaction [the compound results in increased secretion of CCL5 protein] (PMID 29348435)
- 3-(4-methylphenylsulfonyl)-2-propenenitrile inhibits the reaction [the compound results in increased secretion of CCL5 protein] (PMID 29348435)
- Peptides inhibits the reaction [the compound results in increased secretion of CCL5 protein] (PMID 29348435)
- [the compound co-treated with Nitrogen] results in increased expression of CDK4 protein (PMID 25797581)
- [the compound co-treated with calfactant] results in increased expression of COL20A1 protein (PMID 23026733)
- [the compound co-treated with calfactant] results in increased expression of CORO1B protein (PMID 23026733)
- [the compound co-treated with calfactant] results in increased expression of CRTAP protein (PMID 23026733)
- [lipopolysaccharide, Escherichia coli O111 B4 co-treated with the compound] results in increased expression of CTSB protein modified form (PMID 21800904)
- Y 27632 inhibits the reaction [the compound results in increased secretion of CTSB protein modified form] (PMID 24760326)
- Lipopolysaccharides promotes the reaction [the compound results in increased expression of CXCL8 protein] (PMID 27475286)
- [the compound co-treated with calfactant] results in increased expression of CXCL8 mRNA (PMID 23026733)
- TNF protein inhibits the reaction [the compound analog results in decreased secretion of CXCL8 protein] (PMID 19041333)
- [the compound co-treated with calfactant] results in increased expression of ENAH protein (PMID 23026733)
- [the compound co-treated with calfactant] results in increased expression of EPPK1 protein (PMID 23026733)
- [the compound co-treated with calfactant] results in decreased expression of FSIP2 protein (PMID 23026733)
- [the compound co-treated with calfactant] results in increased expression of G3BP1 protein (PMID 23026733)
- [the compound co-treated with calfactant] results in increased expression of GLIPR2 protein (PMID 23026733)
- 3-methyladenine inhibits the reaction [the compound results in decreased expression of GPX4 protein] (PMID 39033796)
- ferrostatin-1 inhibits the reaction [the compound results in decreased expression of GPX4 protein] (PMID 39033796)
- PPARGC1A protein inhibits the reaction [the compound results in decreased expression of GPX4 protein] (PMID 39033796)
- Sirolimus inhibits the reaction [the compound results in decreased expression of GPX4 protein] (PMID 39033796)
- [the compound co-treated with calfactant] results in decreased expression of GSN protein (PMID 23026733)
- [the compound co-treated with calfactant] results in increased expression of HARS1 protein (PMID 23026733)
- [the compound co-treated with calfactant] results in increased expression of HSPA6 protein (PMID 23026733)
- [the compound co-treated with calfactant] results in increased expression of IBTK protein (PMID 23026733)
- [the compound co-treated with calfactant] results in increased expression of ICAM1 mRNA (PMID 23026733)
- Lipopolysaccharides promotes the reaction [the compound results in increased expression of IL10 protein] (PMID 27475286)
- the compound inhibits the reaction [TLR2 protein results in increased secretion of IL10 protein] (PMID 23266719)
- the compound inhibits the reaction [TLR5 protein results in increased secretion of IL12B protein] (PMID 23266719)
- the compound promotes the reaction [[lipopolysaccharide, E coli O55-B5 binds to and results in increased activity of TLR4 protein] which results in increased secretion of IL12B protein] (PMID 23266719)
- [[Poly I-C binds to and results in increased activity of TLR3 protein] which co-treated with the compound] results in increased secretion of IL12B protein (PMID 23266719)
- [Calcitriol co-treated with Tetradecanoylphorbol Acetate co-treated with Lipopolysaccharides co-treated with IL13 protein co-treated with the compound] affects the phosphorylation of STAT6 protein (PMID 26091108)
- [Calcitriol co-treated with Tetradecanoylphorbol Acetate co-treated with Lipopolysaccharides co-treated with IL13 protein co-treated with the compound co-treated with IL4 protein] affects the phosphorylation of STAT6 protein (PMID 26091108)
- IL13 protein inhibits the reaction [[Calcitriol co-treated with Tetradecanoylphorbol Acetate co-treated with Lipopolysaccharides co-treated with the compound] affects the secretion of IL1B protein] (PMID 26091108)
- [Aluminum Oxide co-treated with the compound co-treated with Lipopolysaccharides] results in increased secretion of IL1B protein (PMID 25216247)
- [Aluminum Oxide co-treated with the compound] promotes the reaction [Lipopolysaccharides results in increased secretion of IL1B protein] (PMID 25216247)
- Aluminum Oxide promotes the reaction [the compound results in increased secretion of IL1B protein] (PMID 25216247)
- [Calcitriol co-treated with Tetradecanoylphorbol Acetate co-treated with Lipopolysaccharides co-treated with the compound] affects the expression of IL1B mRNA (PMID 26091108)
- [Calcitriol co-treated with Tetradecanoylphorbol Acetate co-treated with Lipopolysaccharides co-treated with the compound] affects the expression of IL1B protein (PMID 26091108)
- [Calcitriol co-treated with Tetradecanoylphorbol Acetate co-treated with Lipopolysaccharides co-treated with the compound] affects the secretion of IL1B protein (PMID 26091108)
- Cytochalasin D inhibits the reaction [the compound results in increased secretion of IL1B protein] (PMID 24760326)
- IL4 protein inhibits the reaction [[Calcitriol co-treated with Tetradecanoylphorbol Acetate co-treated with Lipopolysaccharides co-treated with the compound] affects the secretion of IL1B protein] (PMID 26091108)
- [lipopolysaccharide, Escherichia coli O111 B4 co-treated with the compound] results in increased expression of IL1B protein modified form (PMID 21800904)
- [lipopolysaccharide, Escherichia coli O111 B4 co-treated with the compound] results in increased secretion of IL1B protein (PMID 21800904)
- Lipopolysaccharides promotes the reaction [the compound results in increased expression of IL1B protein] (PMID 27475286)
- [the compound co-treated with Lipopolysaccharides] results in increased secretion of IL1B protein (PMID 25216247)
- the compound results in increased expression of and results in increased secretion of IL1B protein (PMID 24760326)
- ROCK1 protein promotes the reaction [the compound results in increased secretion of IL1B protein] (PMID 24760326)
- ROCK2 protein promotes the reaction [the compound results in increased secretion of IL1B protein] (PMID 24760326)
- tyrosyl-valyl-alanyl-aspartic acid fluoromethyl ketone inhibits the reaction [the compound results in increased secretion of IL1B protein] (PMID 24760326)
- Y 27632 inhibits the reaction [the compound results in increased expression of and results in increased secretion of IL1B protein] (PMID 24760326)
- [Calcitriol co-treated with Tetradecanoylphorbol Acetate co-treated with Lipopolysaccharides co-treated with IL4 protein co-treated with the compound] affects the phosphorylation of STAT6 protein (PMID 26091108)
- the compound inhibits the reaction [Antigens, Dermatophagoides results in increased secretion of IL5 protein] (PMID 23266719)
- Aluminum Oxide inhibits the reaction [the compound results in increased secretion of IL6 protein] (PMID 25216247)
- Lipopolysaccharides promotes the reaction [the compound results in increased expression of IL6 protein] (PMID 27475286)
- the compound inhibits the reaction [calfactant results in increased expression of IL6 mRNA] (PMID 26589480)
- the compound promotes the reaction [[K-12 lipopolysaccharide binds to and results in increased activity of TLR4 protein] which results in increased secretion of IL6 protein] (PMID 23266719)
- the compound promotes the reaction [[lipopolysaccharide, E coli O55-B5 binds to and results in increased activity of TLR4 protein] which results in increased secretion of IL6 protein] (PMID 23266719)
- the compound promotes the reaction [TLR2 protein results in increased secretion of IL6 protein] (PMID 23266719)
- TNF protein inhibits the reaction [the compound analog results in decreased secretion of IL6 protein] (PMID 19041333)
- [the compound co-treated with calfactant] results in increased expression of KHDRBS1 protein (PMID 23026733)
- [the compound co-treated with 6-hydroxy-2,5,7,8-tetramethylchroman-2-carboxylic acid] affects the expression of KLK1 mRNA (PMID 25790727)
- [the compound co-treated with calfactant] results in decreased expression of LASP1 protein (PMID 23026733)
- [the compound co-treated with calfactant] results in decreased expression of LONP1 protein (PMID 23026733)
- [the compound co-treated with calfactant] results in decreased expression of MAP3K4 protein (PMID 23026733)
- [the compound co-treated with calfactant] results in increased expression of MTSS1 protein (PMID 23026733)
- [the compound co-treated with calfactant] results in decreased expression of MYG1 protein (PMID 23026733)
- [the compound co-treated with calfactant] results in decreased expression of MYH7B protein (PMID 23026733)
- [the compound co-treated with calfactant] results in increased expression of OLA1 protein (PMID 23026733)
- [the compound co-treated with calfactant] results in increased expression of PICALM protein (PMID 23026733)
- [the compound co-treated with 6-hydroxy-2,5,7,8-tetramethylchroman-2-carboxylic acid] affects the expression of PLAT mRNA (PMID 25790727)
- [the compound co-treated with 6-hydroxy-2,5,7,8-tetramethylchroman-2-carboxylic acid] results in decreased expression of PLAT mRNA (PMID 25790727)
- [the compound co-treated with 6-hydroxy-2,5,7,8-tetramethylchroman-2-carboxylic acid] results in decreased expression of PLAT protein (PMID 25790727)
- [the compound co-treated with 6-hydroxy-2,5,7,8-tetramethylchroman-2-carboxylic acid] results in decreased expression of PLAU protein (PMID 25790727)
- [the compound co-treated with calfactant] results in decreased expression of PLEKHG5 protein (PMID 23026733)
- PPARG protein affects the reaction [the compound results in increased expression of PLIN2 protein] (PMID 32649966)
- 3-methyladenine inhibits the reaction [the compound results in decreased expression of PPARGC1A protein] (PMID 39033796)
- PPARGC1A protein inhibits the reaction [the compound results in decreased expression of SLC7A11 protein] (PMID 39033796)
- PPARGC1A protein inhibits the reaction [the compound results in decreased expression of TFAM protein] (PMID 39033796)
- [Sirolimus co-treated with the compound] results in decreased expression of PPARGC1A protein (PMID 39033796)
- [the compound co-treated with calfactant] results in increased expression of PPP1CC protein (PMID 23026733)
- [lipopolysaccharide, Escherichia coli O111 B4 co-treated with the compound] results in increased expression of PYCARD protein (PMID 21800904)
- Peptides inhibits the reaction [the compound results in increased phosphorylation of RELA protein] (PMID 29348435)
- [the compound co-treated with calfactant] results in increased expression of RHOG protein (PMID 23026733)
- [the compound co-treated with calfactant] results in increased expression of RPL17 protein (PMID 23026733)
- [the compound co-treated with calfactant] results in decreased expression of RPL21 protein (PMID 23026733)
- [the compound co-treated with calfactant] results in increased expression of RPL26L1 protein (PMID 23026733)

Compound: Nanotubes, Carbon (MeSH D037742)
